Organism: Homo sapiens

Regulation collected from pathway and interaction resources:
- RIPK3 (Receptor-interacting serine/threonine-protein kinase 3) acts on [this gene product] [PhosphoPoint, SPIKE; PMID 14743216, 17145710]

Intercellular roles and location: intracellular

Target: AIF1L
Identifier: Q9BQI0
Protein name: Allograft inflammatory factor 1-like